Scheme of the metabolic activation of 4-ABP leading to DNA adduct formation in bladder
Targeted and Untargeted Detection of DNA Adducts of Aromatic Amine Carcinogens in Human Bladder by Ultra Performance Liquid Chromatography-High Resolution Mass Spectrometry. Jingshu Guo, et al. Chem Res Toxicol. 2018 Dec 17;31(12):1382-1397. PMC6424598, F1

Scheme of the metabolic activation of 4-ABP leading to DNA adduct formation in bladder. 4-ABP is first oxidized to the HONH-4-ABP by cytochrome P450 (P450) in liver. HONH-4-ABP may undergo circulation and reach the bladder to form DNA adducts. As a conjugation pathway, UDP-glucuronosyltransferases (UGTs) catalyze the glucuronidation of HONH-4-ABP to form N-Gluc-HONH-4-ABP, which undergoes circulation through the blood and collected in the bladder. HO-N-Gluc-4-ABP can undergo hydrolysis in urine at acidic pH and forms a nitrenium-carbenium ion intermediate that can damage DNA in the bladder epithelial cells. A small portion of unmetabolized 4-ABP can also reach bladder through circulation in the blood and undergo oxidation by P450 expressed in the bladder epithelium to form HONH-4-ABP which reacts with DNA.
